PDPK1 (3-phosphoinositide dependent protein kinase-1)
Signalling relations curated in SPIKE. Organism: Homo sapiens.

- Upstream: MIR375 inhibits (-) PDPK1 [El Ouaamari 2008, PMID 18591395]
- Upstream: PI3K activates (+) PDPK1 by phosphorylation [Dent 2003, PMID 12947395] [Chung 2006, PMID 17053865]
- Upstream: PIP3 activates (+) PDPK1 [Dent 2003, PMID 12947395]
- Downstream: PDPK1 activates (+) PAK1 by phosphorylation [King 2000, PMID 10995762]
- Downstream: PDPK1 activates (+) Akt by phosphorylation [Chung 2006, PMID 17053865] [Dunn 2005, PMID 15746962]
- Downstream: PDPK1 activates (+) PRKCG by transcription regulation [Chung 2006, PMID 17053865]
- Downstream: PDPK1 activates (+) PRKCA by phosphorylation [Biondi 2000, PMID 10698939]
- Downstream: PDPK1 activates (+) AKT1 by phosphorylation [Pazdrak 1995, PMID 7722458] [Kang 2001, PMID 11598012] [Crawley 1997, PMID 9169478] [DiDonato 1997, PMID 9252186] [Brown 1999, PMID 10207050] [Deng 1998, PMID 9642236] [Petro 2001, PMID 11042193] [Yamanashi 1997, PMID 9104825] [Gold 1999, PMID 10438924] [Sarbassov 2005, PMID 15718470] [Robson 2004, PMID 14993273] [Park 1996, PMID 8630736]
- Interacts with: CC2D1A [PMID 18662999]; PRKCZ (IP) [PMID 16189514]; PKN1 (IP) [PMID 16189514]; PRKCB (IP) [PMID 16189514]; PRKCI (IP) [PMID 16189514]; PNN (Y2H) [PMID 17145710]; RPS6KB1 [PMID 11438723]; CDAN1 (IP) [PMID 16169070]; WWP2 (IP) [PMID 16713569]; PRSS23 (IP) [PMID 16169070]; AKT1 (IP) [PMID 11438723, 16189514, 18662999]; HSP90AA1 (IP) [PMID 16189514]; SGK1 (IP) [PMID 16189514]; AKTIP (IP) [PMID 16189514]; MTOR [PMID 11438723]; YWHAQ (IP) [PMID 12177059, 16713569]; YWHAH [PMID 12177059]